NDUFB10 (NADH dehydrogenase (ubiquinone) 1 beta subcomplex, 10, 22kDa)
Signalling relations curated in SPIKE. Organism: Homo sapiens.

Member of: HP subcomplex (complex)